Bone morphogenetic protein receptor type-1B (gene BMPR1B, UniProt O00238, HMDBP01225, locus 4q22-q24); also called BMP type-1B receptor, BMPR-1B, CDw293 antigen

Organism: Homo sapiens
EC: 2.7.11.30
Location: Membrane; Single-pass type I membrane protein
General function: Involved in receptor signaling protein serine/threonine kinase activity
Specific function: On ligand binding, forms a receptor complex consisting of two type II and two type I transmembrane serine/threonine kinases. Type II receptors phosphorylate and activate type I receptors which autophosphorylate, then bind and activate SMAD transcriptional regulators. Receptor for BMPS/OP-1
Domains: Pkinase (PF00069), Activin_recp (PF01064), TGF_beta_GS (PF08515)

Associated metabolites
Magnesium; Manganese; Adenosine triphosphate; ADP

Gene Ontology
Component: cell part; membrane
Function: binding; catalytic activity; transferase activity; transferase activity, transferring phosphorus-containing groups; kinase activity; nucleoside binding; purine nucleoside binding; adenyl nucleotide binding; adenyl ribonucleotide binding; atp binding; protein kinase activity; protein serine/threonine kinase activity; receptor signaling protein serine/threonine kinase activity; transmembrane receptor protein serine/threonine kinase activity; transforming growth factor beta receptor activity
Process: metabolic process; cellular metabolic process; phosphorus metabolic process; phosphate metabolic process; signaling; signaling pathway; cell surface receptor linked signaling pathway; phosphorylation; protein amino acid phosphorylation; enzyme linked receptor protein signaling pathway; transmembrane receptor protein serine/threonine kinase signaling pathway

References
PMID 14702039, PMID 15489334, PMID 17344846, PMID 9178898, PMID 10051328, PMID 14523231, PMID 15805157, PMID 16957682